Vitamin B6 metabolism ( Vitamin B6 metabolism )
Source: INOH, through Pathway Commons. Organism: Homo sapiens.
Genes (4): AOX1, PDXK, PNPO, PSAT1
Small molecules (13): (R)-3-hydroxy-2-oxo-4-phosphonooxybutanoic acid; 2-Oxo-glutaric acid; 4-(phosphonooxy)-L-threonine; 4-pyridoxic acid; L-glutamic acid; ammonia; hydrogen peroxide; pyridoxal; pyridoxal 5'-phosphate; pyridoxamine; pyridoxamine 5'-phosphate; pyridoxine; pyridoxine 5'-phosphate
Pathway Commons derived these pairs by rule from the database's reactions. Any PMIDs belong to those reactions, and may not test the pair. Where INOH names a whole class, such as kinases, every member is listed, tested or not.

Relations between its molecules:
- Each of 2-Oxo-glutaric acid, 4-(phosphonooxy)-L-threonine is consumed under control of PSAT1.
- Each of pyridoxamine, pyridoxine is consumed under control of PDXK [PMID 10987144, 15249053]; PNPO.
- pyridoxal is consumed under control of AOX1 [PMID 6380540, 22279051]; PDXK [PMID 10987144, 15249053].
- Each of pyridoxamine 5'-phosphate, pyridoxine 5'-phosphate is consumed under control of PNPO [PMID 15182361].
- Each of 2-Oxo-glutaric acid, 4-(phosphonooxy)-L-threonine is used to produce (R)-3-hydroxy-2-oxo-4-phosphonooxybutanoic acid, L-glutamic acid.
- pyridoxamine is used to produce ammonia, hydrogen peroxide, pyridoxal; pyridoxamine 5'-phosphate [PMID 10987144, 15249053].
- pyridoxine is used to produce hydrogen peroxide, pyridoxal [PMID 6088736, 9601034]; pyridoxine 5'-phosphate [PMID 10987144, 15249053].
- pyridoxal is used to produce hydrogen peroxide [PMID 6380540, 22279051]; 4-pyridoxic acid [PMID 22279051]; pyridoxal 5'-phosphate.
- pyridoxamine 5'-phosphate is used to produce ammonia, pyridoxal 5'-phosphate; hydrogen peroxide [PMID 15182361].
- pyridoxine 5'-phosphate is used to produce hydrogen peroxide [PMID 15182361]; pyridoxal 5'-phosphate.
- AOX1 controls production of hydrogen peroxide [PMID 43154, 6380540, 11050152, 11306106, 14709625, 22279051]; 4-pyridoxic acid [PMID 22279051].
- PDXK controls production of pyridoxamine 5'-phosphate, pyridoxine 5'-phosphate [PMID 10987144, 15249053]; pyridoxal 5'-phosphate [PMID 18346762].
- PNPO controls production of ammonia, pyridoxal, pyridoxal 5'-phosphate; hydrogen peroxide [PMID 6380540, 12824491, 15182361].
- PSAT1 controls production of (R)-3-hydroxy-2-oxo-4-phosphonooxybutanoic acid, L-glutamic acid.
- 2-Oxo-glutaric acid reacts with 4-(phosphonooxy)-L-threonine.